Protoporphyrin-IX biosynthesis in Burkholderia ambifaria (strain MC40-6)

Class: Porphyrin-containing compound metabolism

Sub-pathway: 5-aminolevulinate from L-glutamyl-tRNA(Glu)
Step 1 of 2: Glutamyl-tRNA reductase, gene hemA (BamMC406_0441), UniProt B1YSD6, EC 1.2.1.70
  (S)-4-amino-5-oxopentanoate + tRNA(Glu) + NADP(+) = L-glutamyl-tRNA(Glu) + NADPH + H(+) [RHEA:12344]
  Function: Catalyzes the NADPH-dependent reduction of glutamyl-tRNA(Glu) to glutamate 1-semialdehyde (GSA).
  Evidence for the pathway: by sequence model
Step 2 of 2: Glutamate-1-semialdehyde 2,1-aminomutase, gene hemL (BamMC406_0831), UniProt B1YUJ7, EC 5.4.3.8
  (S)-4-amino-5-oxopentanoate = 5-aminolevulinate [RHEA:14265]
  Cofactors: pyridoxal 5'-phosphate
  Location: Cytoplasm
  Evidence for the pathway: by sequence model

Sub-pathway: protoporphyrinogen-IX from coproporphyrinogen-III (O2 route)
Step 1 of 1: Oxygen-dependent coproporphyrinogen-III oxidase, gene hemF (BamMC406_2213), UniProt B1YU52, EC 1.3.3.3
  coproporphyrinogen III + O2 + 2 H(+) = protoporphyrinogen IX + 2 CO2 + 2 H2O [RHEA:18257]
  Cofactors: a divalent metal cation
  Location: Cytoplasm
  Evidence for the pathway: by sequence model
